thymiplatin
Homo sapiens, Comparative Toxicogenomics Database, MeSH C557007

Thymiplatin results in increased activity of protein:
- CASP3, CASP9 (PMID 20981665)

Interactions in context:
- BCL2 protein results in decreased susceptibility to thymiplatin (PMID 20981665)
